Arhgap36, Shh, Akt1, Isl1, Lhx3 mouse PMID:31305241
GO-CAM causal activity model. Organism: Mus musculus.
Gene products: Akt1, Arhgap36, Isl1, Lhx3, Shh

Activities in causal order:
1. activity of Shh [PMID 31305241]
   is causally upstream of or within step 2 (lateral motor column neuron differentiation) [PMID 31305241]

2. lateral motor column neuron differentiation
   occurs in: spinal cord [PMID 31305241]

3. activity of Arhgap36 [PMID 31305241]
   is causally upstream of or within step 4 (lateral motor column neuron differentiation) [PMID 31305241]

4. lateral motor column neuron differentiation
   occurs in: spinal cord [PMID 31305241]

5. activity of Arhgap36 [PMID 31305241]
   is causally upstream of or within smoothened signaling pathway [PMID 31305241]

6. activity of Isl1 [PMID 31305241]
   is causally upstream of or within step 7 (gene expression) [PMID 31305241]

7. gene expression
   input: Arhgap36 [PMID 31305241]

8. activity of Lhx3 [PMID 31305241]
   is causally upstream of or within step 9 (gene expression) [PMID 31305241]

9. gene expression
   input: Arhgap36 [PMID 31305241]

10. activity of Akt1 [PMID 31305241]
   is causally upstream of or within smoothened signaling pathway [PMID 31305241]

11. activity of Akt1 [PMID 31305241]
   is causally upstream of or within lateral motor column neuron differentiation [PMID 31305241]

12. activity of Akt1 [PMID 31305241]
   is causally upstream of or within step 13 (protein stabilization) [PMID 31305241]

13. protein stabilization
   input: Arhgap36 [PMID 31305241]

14. activity of Shh [PMID 31305241]
   occurs in: lateral motor column neuron [PMID 31305241]

15. activity of Shh [PMID 31305241]
   is causally upstream of or within step 16 (neuron fate specification) [PMID 31305241]

16. neuron fate specification
   occurs in: lateral motor column neuron [PMID 31305241]

17. promoter-specific chromatin binding, enabled by Isl1 [PMID 31305241]
   input: Arhgap36 [PMID 31305241]

18. promoter-specific chromatin binding, enabled by Lhx3 [PMID 31305241]
   input: Arhgap36 [PMID 31305241]
Other statements:
- Shh
- lateral motor column neuron differentiation
- molecular_function
- spinal cord